Relations of Homo sapiens SLC35F1 in Comparative Toxicogenomics Database, through Pathway Commons

SLC35F1 is affected by 4,4'-sulfonyldiphenol [PMID 31601247]; N(alpha)-methyl-L-tryptophan [PMID 31054353]; S-(1,2-dichlorovinyl)-L-cysteine [PMID 35811015]; all-trans-retinoic acid [PMID 21934132]; benzo[a]pyrene [PMID 27901495]; birabresib [PMID 35486664]; bisphenol A [PMID 31601247]; doxorubicin [PMID 29803840]; ethanol [PMID 28986285]; lead(0) [PMID 28903495]; lipopolysaccharide [PMID 35811015]; nickel atom [PMID 24768652, 25583101]; sunitinib [PMID 31533062]; temozolomide [PMID 31758290]; triclosan [PMID 30510588]; valproic acid [PMID 25979313, 29154799].